MNXR109613: clavulanate:NADP+ oxidoreductase

Reaction: H(+) + (3R,5R)-clavulanate-9-aldehyde + NADPH = clavulanate + NADP(+)
Mass and charge balanced.
Compounds:
- H(+) (MNXM1; mnx:PROTON), H, charge 1, SMILES [H+]
- (3R,5R)-clavulanate-9-aldehyde (MNXM3239; chebi:78625), C8H6NO5, charge -1, SMILES O=C/C=C1\O[C@@H]2CC(=O)N2[C@H]1C(=O)[O-]
- NADPH (MNXM738702; chebi:57783), C21H26N7O17P3, charge -4, SMILES NC(=O)C1=CN([C@@H]2O[C@H](COP(=O)([O-])OP(=O)([O-])OC[C@H]3O[C@@H](N4C=NC5=C4N=CN=C5N)[C@H](OP(=O)([O-])[O-])[C@@H]3O)[C@@H](O)[C@H]2O)C=CC1
- clavulanate (MNXM5682; chebi:487869), C8H8NO5, charge -1, SMILES O=C([O-])[C@H]1/C(=C/CO)O[C@@H]2CC(=O)N21
- NADP(+) (MNXM5; chebi:58349), C21H25N7O17P3, charge -3, SMILES NC(=O)C1=CC=C[N+]([C@@H]2O[C@H](COP(=O)([O-])OP(=O)([O-])OC[C@H]3O[C@@H](N4C=NC5=C4N=CN=C5N)[C@H](OP(=O)([O-])[O-])[C@@H]3O)[C@@H](O)[C@H]2O)=C1

The same reaction in each source database:
- KEGG R05471 (clavulanate:NADP+ oxidoreductase): Clavulanate-9-aldehyde + NADPH + H+ <=> Clavulanic acid + NADP+
- MetaCyc RXN-8893: H+ + clavaldehyde + NADPH <=> clavulanate + NADP+
- Rhea 42068: (3R,5R)-clavulanate-9-aldehyde + NADPH + H(+) = clavulanate + NADP(+)
- ModelSEED rxn14321 (clavulanate:NADP+ oxidoreductase; R05471): NADPH + H+ + Clavulanate-9-aldehyde = NADP + Clavulanate
- ModelSEED rxn25218 (RXN-8893.c): NADPH + H+ + (3R,5R)-clavaldehyde = NADP + Clavulanate
